MNXR165435: cypemycin cysteine dehydrogenase (decarboxylating)

Reaction: [cypemycin](1-18)-L-Cys-L-Leu-L-Val-L-Cys + A = C(3,19),S(21)-[cypemycin](1-18)-L-Ala-L-Leu-N-thioethenyl-L-valinamide + AH2 + hydrogen sulfide + CO2
Not balanced or not checked.
Compounds:
- [cypemycin](1-18)-L-Cys-L-Leu-L-Val-L-Cys (MNXM1091318; rheaG:9797)
- A (MNXM35; chebi:13193), H4*, charge 0, SMILES [H][*]([H])([H])[H]
- C(3,19),S(21)-[cypemycin](1-18)-L-Ala-L-Leu-N-thioethenyl-L-valinamide (MNXM1091319; rheaG:9798)
- AH2 (MNXM1105763; chebi:17499), H4*, charge 0, SMILES [H][*]([H])([H])[H]
- hydrogen sulfide (MNXM1366460; chebi:29919), HS, charge -1, SMILES [H][S-]
- CO2 (MNXM13; chebi:16526), CO2, charge 0, SMILES O=C=O
EC numbers: 1.3.99.36 (cypemycin cysteine dehydrogenase (decarboxylating))

The same reaction in each source database:
- Rhea 10904: [cypemycin](1-18)-L-Cys-L-Leu-L-Val-L-Cys + A = C(3,19),S(21)-[cypemycin](1-18)-L-Ala-L-Leu-N-thioethenyl-L-valinamide + hydrogen sulfide + AH2 + CO2
